Candidate Homo sapiens genes, from OCR of the figure and alias matching: RAC1, CDC42, STAT3

Caption: RAGE signal transduction pathway. RAGE interacts with a diverse spectrum of extracellular ligands and multiple signal transduction pathways, including PI3K, p28MAPK, Rho GTPase, Rac1, and JAK pathways. At the transcriptional level, NF-κB, AP-1, and Stat3 have upregulated as vital targets of RAGE signaling, nevertheless other transcription factors.
Paper: Molecular Characteristics of RAGE and Advances in Small-Molecule Inhibitors. Hyeon Jin Kim, et al. Int J Mol Sci. 2021 Jul;22(13):6904. PMC8268101, F2
Pathway figure: Molecular Characteristics of RAGE and Advances in Small-Molecule Inhibitors
